ADVANCING AGE IS ASSOCIATED WITH GENE EXPRESSION CHANGES RESEMBLING mTOR INHIBITION: EVIDENCE FROM TWO HUMAN POPULATIONS
ADVANCING AGE IS ASSOCIATED WITH GENE EXPRESSION CHANGES RESEMBLING mTOR INHIBITION: EVIDENCE FROM TWO HUMAN POPULATIONS. Lorna W Harries, et al. Mech Ageing Dev. ;133(8):556-562. PMC3998676, F1

The figure illustrates the mTOR signaling pathway in mammals. Adapted from ().

Possible Homo sapiens genes, matched automatically to the figure's text: IRS1, PDK1, PTEN, TSC2, TSC1, RHEB, STAT3, ULK1, SGK1, IRF7, NDRG1
